Caption: Pathway–metabolite network diagrams showing dose-dependent metabolic remodeling induced by Rb⁺. A, Comparison between control and Rb1 (low-dose) group. B, Comparison between control and Rb2 (high-dose) group. Highlighted pathways include ferroptosis, GSH metabolism, the TCA cycle, and amino acid metabolism
Paper: Rubidium chloride induces ferroptosis in glioblastoma cells by disrupting glutathione metabolism and redox homeostasis. Zairan Wang, et al. Cancer Cell Int. 2025;25(NA). PMC12752139, F3
Pathway figure: Pathway–metabolite network diagrams showing dose-dependent metabolic remodeling induced by Rb⁺
